Text mining of the figure suggests these Homo sapiens genes: BCL2, BAX, CAPN1, FADD, CASP3, CASP12, BAD, CASP8, CASP10, BID, CASP9, TNFRSF10A, CDK2, CDK6, CDK4

Caption: Differentially expressed genes (DEGs) involved in apoptosis. The genes whose expression was up-regulated (P value <0.05 and |log2(fold change)≥ 1) are highlighted in red, and whose expression was down-regulated (P value <0.05 and |log2(fold change)≥ 1) are highlighted in green.
Paper: Immunosuppression and apoptosis activation mediated by p53-Bcl2/Bax signaling pathway -The potential mechanism of goldfish (Carassius auratus Linnaeus) gill disease caused by Myxobolus ampullicapsulatus . Senyue Liu, et al. Front Immunol. 2022;13:998975. PMC9469021, F11
Pathway figure: Immunosuppression and apoptosis activation mediated by p53-Bcl2/Bax signaling pathway -The potential mechanism of goldfish (Carassius auratus Linnaeus) gill disease caused by Myxobolus ampullicapsulatus
